Pathway figure: Targeting NF‐KB with copper chelator or cuproptosis inducer for cancer therapy
Paper: Disruption of NF‐κB‐Mediated Copper Homeostasis Sensitizes Breast Cancer to Cuproptosis. Xiaomei Zhang, et al. Adv Sci (Weinh). 2025 Dec;12(47). PMC12713080, F8
Possible Homo sapiens genes, matched automatically to the figure's text: NFKB1, CALCR, SLC31A1, CCDC174, SLITRK1

Caption: Model of targeting NF‐κB with copper chelator or cuproptosis inducer for cancer therapy. Copper activates NF‐κB signaling to accelerate tumor progression, and yet activated NF‐κB suppresses CTR1 expression to restrain copper uptake, whereas, NF‐κB inhibitor QNZ increases CTR1 expression to promote copper uptake to activate oncogenic AKT and ERK pathways, which antagonizes to QNZ tumor suppressor roles (top panel). Thus, while NF‐κB inhibitor QNZ have no good outcome in cancer therapy, combination of copper chelator TTM or cuproptosis inducer elesclomol (ES) provides a novel strategy for overcoming QNZ drug resistance in cancer therapy (bottom panel). The figure was generated with Biorender.com
